Ortholog: cobalamin transport system ATP-binding protein
KEGG ortholog K25028
Symbol: btuD
EC: 7.6.2.8

[Functional classification]
KEGG Orthology (KO) > Brite Hierarchies > Protein families: signaling and cellular processes > Transporters
Enzymes > 7. Translocases > 7.6  Catalysing the translocation of other compounds > 7.6.2  Linked to the hydrolysis of a nucleoside triphosphate > 7.6.2.8  ABC-type vitamin B12 transporter
Transporters > ABC transporters, prokaryotic type > Metallic cation, iron-siderophore and vitamin B12 transporters > Cobalamin transporter

[Genes in model organisms]
Bacillus subtilis subsp. subtilis 168: yvrA

[Cross-references]
COG: COG1120
GO: 0102023
TC: 3.A.1.13.2 3.A.1.14.9 3.A.1.14.26

[References]
Rodionova IA et al. Genomic distribution of B-vitamin auxotrophy and uptake transporters in environmental bacteria from the Chloroflexi phylum. Environ Microbiol Rep 7:204-10 (2015) doi:10.1111/1758-2229.12227
